Protein: DIABLO (diablo IAP-binding mitochondrial protein)
Organism: Homo sapiens
Source: PhosphoSitePlus regulatory sites
Protein type: Apoptosis; Mitochondrial
UniProt: Q9NR28

Modified sites with a known effect (2):
- S6 phosphorylation: __MAALKsWLSRSVT | function: intracellular localization | process: apoptosis, induced | note: mitochondrial release of DIABLO during TNF induced apoptosis | PMID 25310587
- S67 phosphorylation: AQKSEPHsLSSEALM | domain Smac_DIABLO | function: molecular association, regulation | process: apoptosis, induced | protein binding: XIAP (induced) | PMID 24038446
